Organism: Homo sapiens

Regulation collected from pathway and interaction resources:
1. AKT1 (RAC-alpha serine/threonine-protein kinase) inhibits (majority of sources) or activates [this gene product] [ACSN, BEL-Large-Corpus, BioGRID, CA1, Cui2007, HINT, HPRD, HPRD-phos, InnateDB, KEGG-MEDICUS, Kinexus, Lit-BM-17, Macrophage, NCI-PID, NetPath, NetworKIN, PhosphoPoint, PhosphoSite, REACH, RLIMS-P, Reactome, SIGNOR, SPIKE, Wang, dbPTM, iPTMnet, phosphoELM; PMID 10230394, 10558990, 10611223, 10722653, 10826997, 10837486, 10949026, 11493700, 11715018, 11756412, 11882383, 11923280, 12040186, 12175651, 12444011, 12767520, 12954615, 15169778, 15280015, 15808505, 16697215, 16931767, 17052453, 17270021, 17680028, 18218901, 18372248, 18570873, 18636226, 19030972, 20028971, 20138985, 20214616, 20398329, 20832730, 21303971, 21506126, 21540285, 22094462, 8929531, 9346240, 9381178, 9812896, 11994280, 10383455, 10358075, 11500364, 15722337, 15998799, 19667065, 10521512, 10880354, 12897128, 18669648, 18707149, 19664994, 20166139, 9651683, 11020382, 11577096, 11983683, 15037618, 15226424, 15972258, 16044149, 16403219, 17570479, 15784622, 23085457, 25241761, 11254732, 11714830, 10082559, 10201527, 10490655, 10516287, 11312610, 11438654, 11544290, 12832477, 15452053, 17555943, 18046313, 18385666, 19052636, 19121340, 19703413, 21998731, 25653146, 31767884, 9580112, 14737178, 16341064, 10926925, 18220336, 19690332]
2. BCL2L1 (Bcl-2-like protein 1) activates or inhibits [this gene product] [BioGRID, Cui2007, ELM, HINT, HPRD, HuRI, InnateDB, IntAct, Lit-BM-17, MPPI, NetPath, REACH, SIGNOR, SPIKE, Wang; PMID 11206074, 11494146, 9305851, 10611223, 10620799, 11077446, 11583631, 15131699, 15574335, 15694340, 15721256, 15897871, 18628207, 19427857, 19667065, 20603619, 20837658, 26264872, 26871637, 29997244, 31467278, 33961781, 37398436, 7834748, 9388232, 9389483, 11483855, 16697956, 22705850, 25416956, 21988832, 25241761, 31515488, 32296183, 32814053, 12115603, 15705582, 26186194, 9824152, 11907096, 8929531, 23899906, 10949026, 16189514]
3. PIM1 (Serine/threonine-protein kinase pim-1) inhibits [this gene product] [ACSN, HPRD, HPRD-phos, PhosphoPoint, PhosphoSite, REACH, RLIMS-P, SIGNOR, SPIKE, Sparser, iPTMnet, phosphoELM; PMID 10230394, 10558990, 10611223, 10837486, 11493700, 12954615, 15280015, 17270021, 8929531, 9346240, 9381178, 10949026, 16403219, 18669648, 18707149, 19664994, 20166139, 9651683, 10521512, 10880354, 11020382, 11577096, 12897128, 15037618, 15226424, 15972258, 16044149, 19483729, 20696142, 20919829, 21062737, 21187157, 21802138, 22986532, 23899906, 23988451, 24040307, 25538080, 25744718, 26508734, 26643319, 27596051, 28314095, 30154155]
4. PIM2 (Serine/threonine-protein kinase pim-2) inhibits [this gene product] [ACSN, Cui2007, HPRD, HPRD-phos, PhosphoPoint, PhosphoSite, REACH, RLIMS-P, SIGNOR, SPIKE, Sparser, Wang, iPTMnet, phosphoELM; PMID 10230394, 10558990, 10611223, 10837486, 11493700, 12954615, 15280015, 17270021, 8929531, 9346240, 9381178, 10949026, 16403219, 18669648, 18707149, 19664994, 20166139, 9651683, 10521512, 10880354, 11020382, 11577096, 12897128, 15037618, 15226424, 15972258, 16044149, 10837473, 23988451, 24505470, 26643319, 28064305, 16713569]
5. BRAF (Serine/threonine-protein kinase B-raf) acts on [this gene product] [HPRD, PhosphoSite, iPTMnet, phosphoELM; PMID 10976111, 12566304, 14678993, 14729617, 15105836, 15121878, 15226424, 15695406, 15705582, 15972258, 16109716, 16540661, 16818649, 17670745, 18071308, 18775810, 19154409, 19483729, 19667065, 21187157, 21262926, 21317286, 21419810, 21444773, 21849418, 22096607, 24909179, 25681438, 25770209, 26387536, 34138895, 34681659]
6. PAK1 (Serine/threonine-protein kinase PAK 1) inhibits [this gene product] [ACSN, Cui2007, HINT, HPRD, HPRD-phos, InnateDB, PhosphoPoint, PhosphoSite, REACH, RLIMS-P, SIGNOR, Sparser, TCRcuration, Wang, iPTMnet, phosphoELM; PMID 10230394, 10558990, 10611223, 10837486, 11493700, 12954615, 15280015, 17270021, 8929531, 9346240, 9381178, 15849194, 19667065, 10949026, 16413544, 18669648, 18707149, 20166139, 15784622, 16009721, 18639460, 18823547, 19465939, 22096607, 23650610, 24529727, 25225063, 27121078, 32973135, 33796531, 34534465, 23109003]
7. PIM3 (Serine/threonine-protein kinase pim-3) inhibits [this gene product] [ACSN, HPRD, HPRD-phos, PhosphoPoint, PhosphoSite, REACH, RLIMS-P, SIGNOR, Sparser, iPTMnet, phosphoELM; PMID 10230394, 10558990, 10611223, 10837486, 11493700, 12954615, 15280015, 17270021, 8929531, 9346240, 9381178, 10949026, 16403219, 18669648, 18707149, 19664994, 20166139, 9651683, 10521512, 10880354, 11020382, 11577096, 12897128, 15037618, 15226424, 15972258, 16044149, 21099329, 25491234, 26643319]
8. RPS6KA1 (Ribosomal protein S6 kinase alpha-1) inhibits [this gene product] [ACSN, CA1, Cui2007, HPRD, HPRD-phos, Kinexus, PhosphoNetworks, PhosphoPoint, PhosphoSite, REACH, RLIMS-P, SIGNOR, SPIKE, Sparser, Wang, iPTMnet, phosphoELM; PMID 10230394, 10558990, 10611223, 10837486, 11493700, 12954615, 15280015, 17270021, 8929531, 9346240, 9381178, 10976111, 10521512, 10880354, 10949026, 12897128, 18669648, 18707149, 20166139, 11983683, 15037618, 15226424, 15972258, 16403219, 11152955, 18246127, 21531565, 22558198, 31756944, 18039929]
9. RAF1 (RAF proto-oncogene serine/threonine-protein kinase) inhibits (majority of sources) or activates [this gene product] [ACSN, BEL-Large-Corpus, CA1, Cui2007, HINT, HPRD, InnateDB, KEGG, Lit-BM-17, PhosphoPoint, PhosphoSite, REACH, RLIMS-P, SIGNOR, Sparser, Wang, iPTMnet, phosphoELM; PMID 10826997, 12107820, 12175651, 12444011, 12767520, 16931767, 19030972, 19289794, 19565474, 21540285, 8929532, 9069260, 15849194, 19667065, 8929531, 10880354, 10949026, 11983683, 16103085, 17242355, 9381178, 23397142, 25241761, 17535812, 19165420, 22096607, 23162742, 25632266]
10. AKT2 (RAC-beta serine/threonine-protein kinase) inhibits (majority of sources) or activates [this gene product] [ACSN, KEGG-MEDICUS, NCI-PID, Reactome, SIGNOR, Wang, iPTMnet; PMID 10230394, 10558990, 10611223, 10837486, 11493700, 11882383, 12040186, 12954615, 15280015, 17270021, 17680028, 18218901, 20028971, 20214616, 20398329, 21303971, 21506126, 22094462, 8929531, 9346240, 9381178, 10516287, 10949026, 11438654, 15452053]
11. PRKACA (cAMP-dependent protein kinase catalytic subunit alpha) inhibits (majority of sources) or activates [this gene product] [ACSN, CA1, Cui2007, HINT, HPRD, HPRD-phos, KEGG, Kinexus, NCI-PID, PhosphoNetworks, PhosphoPoint, PhosphoSite, SIGNOR, SPIKE, Wang, iPTMnet, phosphoELM; PMID 10230394, 10558990, 10611223, 10837486, 11493700, 12954615, 15280015, 17270021, 8929531, 9346240, 9381178, 10851172, 10880354, 11500364, 19667065, 10949026, 18669648, 18707149, 20166139, 12931191, 10837473, 11983683, 15123689, 16403219, 18794113]
12. RPS6KA2 (Ribosomal protein S6 kinase alpha-2) inhibits (majority of sources) or activates [this gene product] [ACSN, Cui2007, HPRD, HPRD-phos, Kinexus, PhosphoPoint, PhosphoSite, RLIMS-P, SIGNOR, SPIKE, Wang, iPTMnet, phosphoELM; PMID 10230394, 10558990, 10611223, 10837486, 11493700, 12954615, 15280015, 17270021, 8929531, 9346240, 9381178, 10521512, 10880354, 10949026, 12897128, 18669648, 18707149, 20166139, 11983683, 15037618, 15226424, 15972258, 16403219, 19282669, 19641507]
13. AKT3 (RAC-gamma serine/threonine-protein kinase) inhibits (majority of sources) or activates [this gene product] [ACSN, Cui2007, KEGG, KEGG-MEDICUS, Reactome, SIGNOR, TCRcuration, Wang, iPTMnet; PMID 10230394, 10558990, 10611223, 10837486, 11493700, 11882383, 12040186, 12954615, 15280015, 17270021, 17680028, 18218901, 20028971, 20214616, 20398329, 21303971, 21506126, 22094462, 8929531, 9346240, 9381178, 10949026, 15023346, 23109003]
14. BCL2 (Apoptosis regulator Bcl-2) inhibits [this gene product] [Cui2007, ELM, HINT, HPRD, InnateDB, IntAct, KEGG, Lit-BM-17, Macrophage, NetPath, SPIKE, Wang; PMID 9305851, 10611223, 15574335, 15694340, 15849194, 15990872, 17446862, 33961781, 7834748, 9130713, 9388232, 9463381, 11483855, 16697956, 19168699, 20603619, 8929531, 17145710]
15. RPS6KA3 (Ribosomal protein S6 kinase alpha-3) inhibits [this gene product] [ACSN, Cui2007, HPRD, Kinexus, NetworKIN, PhosphoPoint, PhosphoSite, REACH, SIGNOR, SPIKE, Sparser, Wang, iPTMnet, phosphoELM; PMID 10230394, 10558990, 10611223, 10837486, 11493700, 12954615, 15280015, 17270021, 8929531, 9346240, 9381178, 11544290, 11983683, 17570479, 19282669, 23936765, 10976111]
16. RPS6KB1 (Ribosomal protein S6 kinase beta-1) inhibits [this gene product] [ACSN, Cui2007, REACH, SPIKE, Sparser, Wang, iPTMnet; PMID 10230394, 10558990, 10611223, 10837486, 11493700, 12954615, 15280015, 17270021, 8929531, 9346240, 9381178, 16009721, 17936702, 18459149, 31769476, 19641507]
17. CDK1 (Cyclin-dependent kinase 1) activates [this gene product] [ACSN, Cui2007, Kinexus, PhosphoSite, REACH, RLIMS-P, SIGNOR, SPIKE, Sparser, Wang, iPTMnet, phosphoELM; PMID 12049737, 15907327, 12965220, 16009721, 16166315, 16403219, 17498878, 18071308, 19124971, 21858202, 24677263, 25618528, 26287183, 32486408, 33889009]
18. PPP3CB (Serine/threonine-protein phosphatase 2B catalytic subunit beta isoform) activates [this gene product] [ACSN, DEPOD, SIGNOR, Wang; PMID 10195903, 11796223, 14627704, 14741051, 15036616, 16648474, 17593948, 17662023, 18235236, 19136967, 19608982, 2550447, 7593193, 22820751]
19. RPS6KA5 (Ribosomal protein S6 kinase alpha-5) inhibits [this gene product] [ACSN, HPRD, Kinexus, PhosphoPoint, PhosphoSite, SIGNOR, iPTMnet, phosphoELM; PMID 10230394, 10558990, 10611223, 10837486, 11493700, 12954615, 15280015, 17270021, 8929531, 9346240, 9381178, 10880354, 11983683, 12213813]
20. PAK5 (Serine/threonine-protein kinase PAK 5) inhibits [this gene product] [HINT, HPRD, HPRD-phos, PhosphoPoint, PhosphoSite, RLIMS-P, SIGNOR, SPIKE, Sparser, phosphoELM; PMID 10521512, 10837486, 10880354, 12897128, 9381178, 15037618, 15226424, 15972258, 16403219, 20567954, 23162742, 28007610, 33498615]
21. PRKACG (cAMP-dependent protein kinase catalytic subunit gamma) inhibits (majority of sources) or activates [this gene product] [ACSN, SIGNOR, Wang, iPTMnet; PMID 10230394, 10558990, 10611223, 10837486, 11493700, 12954615, 15280015, 17270021, 8929531, 9346240, 9381178, 10230396, 10949026]
22. PRKACB (cAMP-dependent protein kinase catalytic subunit beta) inhibits (majority of sources) or activates [this gene product] [ACSN, Cui2007, SIGNOR, Wang, iPTMnet; PMID 10230394, 10558990, 10611223, 10837486, 11493700, 12954615, 15280015, 17270021, 8929531, 9346240, 9381178, 10949026]
23. RPS6KA4 (Ribosomal protein S6 kinase alpha-4) acts on [this gene product] [ACSN, HPRD, PhosphoSite, phosphoELM; PMID 10230394, 10558990, 10611223, 10837486, 11493700, 12954615, 15280015, 17270021, 8929531, 9346240, 9381178]
24. RPS6KA6 (Ribosomal protein S6 kinase alpha-6) acts on [this gene product] [ACSN, HPRD, PhosphoSite, phosphoELM; PMID 10230394, 10558990, 10611223, 10837486, 11493700, 12954615, 15280015, 17270021, 8929531, 9346240, 9381178]
25. PPP3R1 (Calcineurin subunit B type 1) activates [this gene product] [ACSN, CA1, SIGNOR, Wang; PMID 10195903, 11796223, 14741051, 15036616, 17593948, 18235236, 19136967, 19608982, 2550447, 7593193]
26. YWHAQ (14-3-3 protein theta) inhibits (majority of sources) or activates [this gene product] [BioGRID, Cui2007, HINT, HPRD, IntAct, KEGG, Lit-BM-17, NetPath, SPIKE, Wang; PMID 15280438, 10611223, 11697890, 33961781, 36931259, 8929531, 9369453, 21988832, 15694340, 16713569]
27. MAPK14 (Mitogen-activated protein kinase 14) acts on [this gene product] [PhosphoSite, phosphoELM; PMID 10521512, 10837486, 10880354, 12897128, 15037618, 15226424, 15972258, 16403219, 9381178]
28. BCL2L2 (Bcl-2-like protein 2) inhibits [this gene product] [Cui2007, DIP, HINT, HPRD, HuRI, IntAct, Lit-BM-17, SPIKE, Wang; PMID 22000515, 11483855, 15694340, 12115603, 32296183, 10381646, 20603619, 17145710]
29. MAPK8 (Mitogen-activated protein kinase 8) inhibits (majority of sources) or activates [this gene product] [Cui2007, HPRD, KEGG, Kinexus, NCI-PID, PhosphoPoint, REACH, RLIMS-P, Reactome, SIGNOR, SPIKE, Wang, iPTMnet, phosphoELM; PMID 14967141, 11983683, 12189144, 15907327, 14673001, 29795446, 15526032, 15725726]
30. PPP3R2 (Calcineurin subunit B type 2) activates [this gene product] [ACSN, Wang; PMID 11796223, 14741051, 15036616, 17593948, 18235236, 19136967, 19608982, 2550447]
31. YWHAH (14-3-3 protein eta) inhibits [this gene product] [CA1, Cui2007, HINT, HPRD, IntAct, Lit-BM-17, Wang; PMID 8929531, 11697890, 33961781, 36931259, 9369453, 21988832, 17979178]
32. PAK6 (Serine/threonine-protein kinase PAK 6) acts on [this gene product] [REACH, Sparser, iPTMnet; PMID 16531274, 20054820, 20567954, 28007610, 33498615]
33. MCL1 (Induced myeloid leukemia cell differentiation protein Mcl-1) activates (majority of sources) or inhibits [this gene product] [HPRD, SPIKE; PMID 10579309, 10837489, 11483855, 11571294]
34. PPP1CA (Serine/threonine-protein phosphatase PP1-alpha catalytic subunit) activates [this gene product] [DEPOD, HPRD, SPIKE; PMID 22820751, 10811615, 17274640, 17145710]
35. MAPK1 (Mitogen-activated protein kinase 1) inhibits [this gene product] [BEL-Large-Corpus, KEGG, NCI-PID, PhosphoSite, SIGNOR, Wang, iPTMnet; PMID 10597268, 12566304, 8929531]
36. MAPK3 (Mitogen-activated protein kinase 3) inhibits [this gene product] [BEL-Large-Corpus, NCI-PID, PhosphoSite, SIGNOR, Wang, iPTMnet; PMID 10597268, 12566304, 19777442]
37. PAK4 (Serine/threonine-protein kinase PAK 4) activates [this gene product] [PhosphoNetworks, REACH, Sparser, Wang, iPTMnet; PMID 11950587, 16531274, 23642861]
38. AKT1 inhibits [this gene product] [TCRcuration; PMID 15023346, 23109003]
39. CASP3 (Caspase-3) activates [this gene product] [Cui2007, REACH, SIGNOR, Wang; PMID 29750154, 15231831]
40. MAP2K1 (Dual specificity mitogen-activated protein kinase kinase 1) inhibits [this gene product] [KEGG, REACH, RLIMS-P, Wang; PMID 15121878, 15994315]
41. MAPK9 (Mitogen-activated protein kinase 9) activates [this gene product] [NCI-PID, Sparser, Wang; PMID 14673001, 21858202]
42. PPP2CA (Serine/threonine-protein phosphatase 2A catalytic subunit alpha isoform) acts on [this gene product] [DEPOD; PMID 12944463, 22820751]
43. PPP2CB (Serine/threonine-protein phosphatase 2A catalytic subunit beta isoform) acts on [this gene product] [DEPOD; PMID 12944463, 22820751]
44. PPP3CA (Protein phosphatase 3 catalytic subunit alpha) activates [this gene product] [DEPOD, HPRD, KEGG, SIGNOR, Wang; PMID 10195903, 22820751]
45. PPP3CA+PPP3R1 complex activates [this gene product] [SIGNOR, SPIKE; PMID 10195903, 18955969]
46. PPP3CC (Serine/threonine-protein phosphatase 2B catalytic subunit gamma isoform) activates [this gene product] [DEPOD, SIGNOR, Wang; PMID 10195903, 22820751]
47. PRKCI (Protein kinase C iota type) inhibits [this gene product] [HPRD, PhosphoSite, SIGNOR, SPIKE, iPTMnet, phosphoELM; PMID 21419810, 15705582]
48. PRKD1 (Serine/threonine-protein kinase D1) inhibits [this gene product] [HPRD, PhosphoSite, SIGNOR, iPTMnet, phosphoELM; PMID 12531792, 20179209]
49. ALPL (Alkaline phosphatase, tissue-nonspecific isozyme) acts on [this gene product] [DEPOD; PMID 22820751]
50. BAK1 (Bcl-2 homologous antagonist/killer) inhibits [this gene product] [CA1, Cui2007, Wang; PMID 9388232]
51. BAX (Apoptosis regulator BAX) inhibits [this gene product] [CA1, Cui2007, Wang; PMID 9388232]
52. CASP3 complex activates [this gene product] [SIGNOR; PMID 15231831]
53. CHEK1 (Serine/threonine-protein kinase Chk1) inhibits [this gene product] [SIGNOR; PMID 15736430]
54. CHUK+IKBKB+IKBKG complex inhibits [this gene product] [SIGNOR; PMID 23332762]
55. CSNK2A1 (Casein kinase II subunit alpha) acts on [this gene product] [phosphoELM; PMID 15234118]
56. GZMB (Granzyme B) activates [this gene product] [ACSN, SPIKE; PMID 11287608]
57. IKBKB (Inhibitor of nuclear factor kappa-B kinase subunit beta) inhibits [this gene product] [SIGNOR; PMID 23332762]
58. MAP2K5 (Dual specificity mitogen-activated protein kinase kinase 5) acts on [this gene product] [HPRD, PhosphoPoint; PMID 12842996]
59. MAPK10 (Mitogen-activated protein kinase 10) activates [this gene product] [NCI-PID, Wang; PMID 14673001]
60. NPTX1 (Neuronal pentraxin-1) activates [this gene product] [SIGNOR; PMID 23069675]
61. PIK3CA+PIK3R1 complex inhibits [this gene product] [SIGNOR; PMID 15526160]
62. PPM1A (Protein phosphatase 1A) activates [this gene product] [CA1, Cui2007, Wang; PMID 12590938]
63. PPM1B (Protein phosphatase 1B) acts on [this gene product] [DEPOD; PMID 22820751]
64. PPP1CB (Serine/threonine-protein phosphatase PP1-beta catalytic subunit) acts on [this gene product] [DEPOD; PMID 22820751]
65. PPP1CC (Serine/threonine-protein phosphatase PP1-gamma catalytic subunit) acts on [this gene product] [DEPOD; PMID 22820751]
66. PPP2R5C (Serine/threonine-protein phosphatase 2A 56 kDa regulatory subunit gamma isoform) activates [this gene product] [CA1, Cui2007, Wang; PMID 11222372]
67. PPP5C (Serine/threonine-protein phosphatase 5) acts on [this gene product] [DEPOD; PMID 22820751]
68. PRKCE (Protein kinase C epsilon type) inhibits [this gene product] [HPRD, PhosphoSite, SIGNOR, Sparser, iPTMnet, phosphoELM; PMID 20179209]
69. PRKCQ (Protein kinase C theta type) acts on [this gene product] [HPRD, PhosphoSite, REACH, iPTMnet, phosphoELM; PMID 20179209]
70. PRKG1 (cGMP-dependent protein kinase 1) activates [this gene product] [KEGG, REACH, iPTMnet; PMID 32860248]
71. TP53 (Cellular tumor antigen p53) acts on [this gene product] [ACSN; PMID 17000778]
72. Signalling regulators without a cited paper, each acts on [this gene product]: ARAF [HPRD, PhosphoSite, iPTMnet, phosphoELM]; CAMK2G [iPTMnet]; PDK1, PRKY, RSKR [HPRD, PhosphoSite, phosphoELM]
73. Signalling regulators without a cited paper, each activates [this gene product]: CCN1 [KEGG]; CHP1, CHP2, EEF2K, GRK2, MARK2, PRKAR1A, PRKAR1B, PRKAR2A, PRKAR2B, STK11, TNNI3K [Wang]; CLK2, RIPK3 [PhosphoNetworks, Wang]; EGR2, PPA1, PTPA [Cui2007, Wang]
74. Signalling regulators without a cited paper, each inhibits [this gene product]: EPHB2, HCLS1, RAB8A [KEGG]; PRKX [HPRD, PhosphoSite, Wang, phosphoELM]
75. NFKB1 complex induces transcription of [this gene product] [ExTRI, TRRUST; PMID 20596645]
76. NFKB1+NFKB2 complex induces transcription of [this gene product] [ExTRI, TRRUST; PMID 20596645]
77. NFKB1+REL complex induces transcription of [this gene product] [ExTRI, TRRUST; PMID 20596645]
78. NFKB1+RELA complex induces transcription of [this gene product] [ExTRI, TRRUST; PMID 20596645]
79. NFKB1+RELB complex induces transcription of [this gene product] [ExTRI, TRRUST; PMID 20596645]
80. NFKB2 complex induces transcription of [this gene product] [ExTRI, TRRUST; PMID 20596645]
81. NFKB2+REL complex induces transcription of [this gene product] [ExTRI, TRRUST; PMID 20596645]
82. NFKB2+RELA complex induces transcription of [this gene product] [ExTRI, TRRUST; PMID 20596645]
83. NFKB2+RELB complex induces transcription of [this gene product] [ExTRI, TRRUST; PMID 20596645]
84. NR3C1 (Glucocorticoid receptor) induces transcription of [this gene product] [TRRUST, DoRothEA confidence D; PMID 17496926]
85. PPARG (Peroxisome proliferator-activated receptor gamma) induces transcription of [this gene product] [TRRUST, DoRothEA confidence D; PMID 14960510]
86. REL complex induces transcription of [this gene product] [ExTRI, TRRUST; PMID 20596645]
87. RELA complex induces transcription of [this gene product] [ExTRI, TRRUST; PMID 20596645]
88. RELA (Transcription factor p65) induces transcription of [this gene product] [TRRUST, DoRothEA confidence D; PMID 20596645]
89. RELA+RELB complex induces transcription of [this gene product] [ExTRI, TRRUST; PMID 20596645]
90. RELB complex induces transcription of [this gene product] [ExTRI, TRRUST; PMID 20596645]
91. REL+RELA complex induces transcription of [this gene product] [ExTRI, TRRUST; PMID 20596645]
92. REL+RELB complex induces transcription of [this gene product] [ExTRI, TRRUST; PMID 20596645]
93. STAT3 (Signal transducer and activator of transcription 3) represses transcription of [this gene product] [ExTRI, NTNU.Curated; PMID 21730069]
94. hsa-miR-200a-3p targets the mRNA of [this gene product] [ncRDeathDB; PMID 23760980]
95. hsa-miR-200a-5p targets the mRNA of [this gene product] [ncRDeathDB; PMID 23760980]
96. hsa-miR-200b* targets the mRNA of [this gene product] [ncRDeathDB; PMID 23760980]
97. hsa-miR-200b-3p targets the mRNA of [this gene product] [ncRDeathDB; PMID 23760980]
98. Phosphorylation at Ser25 by CHUK [SIGNOR; PMID 23332762]; IKBKG [SIGNOR; PMID 23332762]; IKBKB [SIGNOR; PMID 23332762]
99. Phosphorylation at Ser74 by PAK1 [HPRD, PhosphoSite, REACH, RLIMS-P, SIGNOR, Sparser; PMID 22096607, 24529727, 25225063, 33796531]
100. Dephosphorylation at Ser75 by PPP3CA [DEPOD, SIGNOR; PMID 10195903]; PPP3R1 [SIGNOR; PMID 10195903]; PPP3CB [DEPOD, SIGNOR; PMID 10195903]; PPP3CC [DEPOD, SIGNOR; PMID 10195903]
101. Phosphorylation at Ser75 by PIM1 [HPRD, KEA, PhosphoSite, REACH, RLIMS-P, SIGNOR, Sparser, phosphoELM; PMID 16403219, 10521512, 10837486, 10880354, 12897128, 15037618, 15226424, 15972258, 9381178, 19483729, 20696142, 20919829, 21062737, 21187157, 21802138, 22986532, 23899906, 23988451, 24040307, 25538080, 25744718, 26508734, 26643319, 27596051, 28314095, 30154155]; RPS6KA1 [HPRD, KEA, PhosphoNetworks, PhosphoSite, REACH, RLIMS-P, SIGNOR, Sparser, phosphoELM; PMID 10521512, 10837486, 10880354, 12897128, 9381178, 11983683, 15037618, 15226424, 15972258, 16403219, 10558990, 11152955, 18246127, 21531565, 22558198, 31756944]; AKT1 [BEL-Large-Corpus, HPRD, KEA, NCI-PID, PhosphoSite, SIGNOR, phosphoELM; PMID 10521512, 10837486, 10880354, 12897128, 9381178, 11983683, 15037618, 15226424, 15972258, 16403219, 17570479, 10516287, 11438654, 15452053]; PAK5 [HPRD, KEA, PhosphoSite, RLIMS-P, SIGNOR, Sparser, phosphoELM; PMID 10521512, 10837486, 10880354, 12897128, 9381178, 15037618, 15226424, 15972258, 16403219, 20567954, 23162742, 28007610, 33498615]; PIM2 [HPRD, KEA, PhosphoSite, REACH, RLIMS-P, SIGNOR, Sparser, phosphoELM; PMID 16403219, 10521512, 10837486, 10880354, 12897128, 15037618, 15226424, 15972258, 9381178, 23988451, 24505470, 26643319, 28064305]; RPS6KA2 [HPRD, KEA, PhosphoSite, RLIMS-P, SIGNOR, phosphoELM; PMID 10521512, 10837486, 10880354, 12897128, 9381178, 11983683, 15037618, 15226424, 15972258, 16403219, 10558990, 19282669]; PIM3 [HPRD, KEA, PhosphoSite, REACH, RLIMS-P, SIGNOR, Sparser, phosphoELM; PMID 16403219, 10521512, 10837486, 10880354, 12897128, 15037618, 15226424, 15972258, 9381178, 21099329, 26643319]; MAPK14 [KEA; PMID 10521512, 10837486, 10880354, 12897128, 15037618, 15226424, 15972258, 16403219, 9381178]; PAK1 [HPRD, PhosphoSite, REACH, RLIMS-P, SIGNOR, Sparser, phosphoELM; PMID 10611223, 18639460, 18823547, 19465939, 22096607, 23650610, 27121078, 32973135]; RAF1 [BEL-Large-Corpus, HPRD, PhosphoSite, REACH, RLIMS-P, SIGNOR, Sparser, phosphoELM; PMID 15849194, 19165420, 22096607, 23162742, 25632266]; RPS6KA3 [HPRD, KEA, PhosphoSite, REACH, SIGNOR, Sparser, phosphoELM; PMID 11983683, 17570479, 19282669, 23936765]; PRKACA [HPRD, KEA, PhosphoNetworks, PhosphoSite, SIGNOR, phosphoELM; PMID 11983683, 10230394, 18794113]; PRKACG [SIGNOR; PMID 10230396, 10949026]; MAPK3 [BEL-Large-Corpus, NCI-PID, PhosphoSite; PMID 10597268, 12566304]; MAPK1 [BEL-Large-Corpus, NCI-PID, PhosphoSite; PMID 10597268, 12566304]; MAPK8 [KEA, REACH, RLIMS-P; PMID 11983683, 29795446]; PPP3CA [SIGNOR; PMID 10195903]; PPP3R1 [SIGNOR; PMID 10195903]; PRKCI [HPRD, PhosphoSite, SIGNOR, phosphoELM; PMID 21419810]; PRKACB [SIGNOR; PMID 10949026]; PPP3CB [SIGNOR; PMID 10195903]; PRKD1 [HPRD, PhosphoSite, SIGNOR, phosphoELM; PMID 20179209]; RPS6KA5 [HPRD, KEA, PhosphoSite, phosphoELM; PMID 11983683]; PPP3CC [SIGNOR; PMID 10195903]; PRKCE [HPRD, PhosphoSite, SIGNOR, Sparser, phosphoELM; PMID 20179209]; PRKCQ [HPRD, PhosphoSite, REACH, phosphoELM; PMID 20179209]; ARAF [HPRD, PhosphoSite, phosphoELM]; BRAF [HPRD, PhosphoSite, phosphoELM]; PRKX [HPRD, PhosphoSite, phosphoELM]; PRKY [HPRD, PhosphoSite, phosphoELM]; RPS6KA4 [HPRD, PhosphoSite, phosphoELM]; RPS6KA6 [HPRD, PhosphoSite, phosphoELM]; RSKR [HPRD, PhosphoSite, phosphoELM]
102. Phosphorylation at Ser91 by CDK1 [KEA, PhosphoSite, REACH, RLIMS-P, SIGNOR, Sparser; PMID 15907327, 12049737, 12965220, 16009721, 16166315, 16403219, 17498878, 18071308, 19124971, 21858202, 24677263, 25618528, 26287183, 32486408, 33889009]; MAPK8 [KEA, NCI-PID, Reactome; PMID 15907327, 14673001]
103. Dephosphorylation at Ser99 by PPP3CA [DEPOD, SIGNOR; PMID 10195903]; PPP3R1 [DEPOD, SIGNOR; PMID 10195903]; PPP3CB [DEPOD, SIGNOR; PMID 10195903]; PPP3CC [DEPOD, SIGNOR; PMID 10195903]
104. Phosphorylation at Ser99 by AKT1 [HPRD, KEA, NCI-PID, PhosphoSite, REACH, RLIMS-P, Reactome, SIGNOR, dbPTM, phosphoELM; PMID 18669648, 19664994, 9381178, 9651683, 10880354, 11020382, 11577096, 15037618, 16044149, 16403219, 10516287, 11438654, 11544290, 15452053, 17555943, 19052636, 19703413, 21998731, 25653146, 31767884, 9346240, 10926925, 18220336, 19690332]; PIM3 [HPRD, KEA, PhosphoSite, SIGNOR, phosphoELM; PMID 18669648, 19664994, 9381178, 9651683, 11020382, 11577096, 15037618, 16044149, 16403219]; PIM1 [HPRD, KEA, PhosphoSite, RLIMS-P, SIGNOR, Sparser, phosphoELM; PMID 18669648, 19664994, 9381178, 9651683, 11020382, 11577096, 15037618, 16044149, 16403219]; PIM2 [HPRD, KEA, PhosphoSite, SIGNOR, phosphoELM; PMID 18669648, 19664994, 9381178, 9651683, 11020382, 11577096, 15037618, 16044149, 16403219]; PAK1 [HPRD, PhosphoSite, REACH, RLIMS-P, SIGNOR, Sparser, phosphoELM; PMID 10611223, 16009721, 18639460, 19465939, 22096607, 27121078]; AKT2 [NCI-PID, Reactome, SIGNOR; PMID 10516287, 10949026, 11438654, 15452053]; PRKACA [HPRD, PhosphoNetworks, PhosphoSite, SIGNOR, phosphoELM; PMID 10230394, 10949026]; PRKACG [SIGNOR; PMID 10949026]; PPP3CA [SIGNOR; PMID 10195903]; PPP3R1 [SIGNOR; PMID 10195903]; PRKCI [HPRD, PhosphoSite, SIGNOR, phosphoELM; PMID 21419810]; AKT3 [Reactome, SIGNOR; PMID 10949026]; PRKACB [SIGNOR; PMID 10949026]; PPP3CB [SIGNOR; PMID 10195903]; PRKD1 [HPRD, PhosphoSite, SIGNOR, phosphoELM; PMID 20179209]; PPP3CC [SIGNOR; PMID 10195903]; PRKCE [HPRD, PhosphoSite, SIGNOR, phosphoELM; PMID 20179209]; RPS6KA2 [HPRD, PhosphoSite, phosphoELM]; RPS6KA1 [HPRD, PhosphoNetworks, PhosphoSite, phosphoELM]; RPS6KA5 [HPRD, PhosphoSite, phosphoELM]; RPS6KA3 [HPRD, PhosphoSite, phosphoELM]; RAF1 [HPRD, PhosphoSite, phosphoELM]; PRKCQ [HPRD, PhosphoSite, phosphoELM]; ARAF [HPRD, PhosphoSite, phosphoELM]; BRAF [HPRD, PhosphoSite, phosphoELM]; RPS6KA4 [HPRD, PhosphoSite, phosphoELM]; RPS6KA6 [HPRD, PhosphoSite, phosphoELM]; RSKR [HPRD, PhosphoSite, phosphoELM]; PDK1 [HPRD, PhosphoSite, phosphoELM]
105. Phosphorylation at Ser118 by PRKACA [HPRD, KEA, NCI-PID, PhosphoNetworks, PhosphoSite, SIGNOR, phosphoELM; PMID 10837486, 10949026, 18669648, 18707149, 20166139, 10880354, 16403219, 10230394, 18794113]; RPS6KA1 [HPRD, KEA, PhosphoNetworks, PhosphoSite, REACH, SIGNOR, Sparser, phosphoELM; PMID 10837486, 10949026, 18669648, 18707149, 20166139, 10880354, 16403219, 22558198]; AKT1 [HPRD, KEA, PhosphoSite, SIGNOR, phosphoELM; PMID 10837486, 10949026, 18669648, 18707149, 20166139, 16403219, 9346240]; PIM3 [HPRD, KEA, PhosphoSite, RLIMS-P, SIGNOR, Sparser, phosphoELM; PMID 10837486, 10949026, 18669648, 18707149, 20166139, 16403219, 25491234]; PIM2 [HPRD, KEA, PhosphoSite, RLIMS-P, SIGNOR, phosphoELM; PMID 10837486, 10949026, 18669648, 18707149, 20166139, 16403219, 10837473]; PAK1 [HPRD, KEA, PhosphoSite, phosphoELM; PMID 10837486, 10949026, 18669648, 18707149, 20166139, 16413544]; RPS6KA2 [HPRD, KEA, PhosphoSite, SIGNOR, phosphoELM; PMID 10837486, 10949026, 18669648, 18707149, 20166139, 16403219]; PIM1 [HPRD, KEA, PhosphoSite, RLIMS-P, SIGNOR, Sparser, phosphoELM; PMID 10837486, 10949026, 18669648, 18707149, 20166139, 16403219]; PRKACG [SIGNOR; PMID 10230396, 10949026]; PRKCI [HPRD, PhosphoSite, SIGNOR, phosphoELM; PMID 21419810]; AKT3 [SIGNOR; PMID 10949026]; PRKACB [SIGNOR; PMID 10949026]; PRKD1 [HPRD, PhosphoSite, SIGNOR, phosphoELM; PMID 20179209]; RPS6KA5 [SIGNOR; PMID 12213813]; AKT2 [SIGNOR; PMID 10949026]; PRKCE [HPRD, PhosphoSite, SIGNOR, phosphoELM; PMID 20179209]; RAF1 [HPRD, PhosphoSite, SIGNOR, phosphoELM; PMID 17535812]; ARAF [HPRD, PhosphoSite, phosphoELM]; BRAF [HPRD, PhosphoSite, phosphoELM]
106. Phosphorylation at Ser134 by PAK1 [HPRD, KEA, PhosphoSite, Sparser; PMID 16413544, 20166139, 34534465]; BRAF [PhosphoSite]
107. Phosphorylation at Ser153 by RPS6KA1 [HPRD, KEA, SIGNOR; PMID 10837486, 10880354, 10949026]; PRKACA [HPRD, KEA; PMID 10837486, 10880354, 10949026]; RPS6KA5 [HPRD, KEA; PMID 10880354]
108. Binding partners, no direction known: BCL2A1 [HINT, HPRD, SPIKE; PMID 11483855, 15694340, 10381646, 16189514]; BCL2L10 [HINT, HPRD; PMID 11278245, 9878060]; EWSR1 [HPRD, SPIKE; PMID 16189514, 16713569]; S100A10 [HPRD, Lit-BM-17, SPIKE; PMID 9369453, 16189514]; SFN [HINT, HPRD, IntAct, Lit-BM-17, SPIKE; PMID 11697890, 20005908, 20179209, 33961781, 36931259, 16189514, 21988832]; YWHAB [HINT, HPRD, IntAct, Lit-BM-17, SPIKE; PMID 11697890, 24255178, 33961781, 36931259, 9369453, 21900206, 16189514]; YWHAE [HINT, HPRD, IntAct, Lit-BM-17, SPIKE; PMID 11697890, 33961781, 36931259, 9369453, 20936779, 21988832, 17979178, 16189514]; YWHAG [HINT, HPRD, IntAct, SPIKE; PMID 10880354, 33961781, 36931259, 20936779]; YWHAZ [BioGRID, HINT, HPRD, IntAct, Lit-BM-17, SPIKE, Wang; PMID 21076048, 11410287, 11526496, 11697890, 19667065, 33961781, 36931259, 21988832, 23397142, 19427857, 25770209, 20936779]

Intercellular roles and location: intracellular
SIGNOR pathways: COVID-19 Causal Network; Inhibition of Apoptosis; Malignant Melanoma; Mitochondrial Control of Apoptosis; SARS-COV APOPTOSIS
NetPath pathways: Alpha6 Beta4 Integrin; Brain-derived neurotrophic factor (BDNF); Epidermal growth factor receptor (EGFR); Gastrin; Ghrelin; Interleukin-2 (IL-2); Interleukin-3 (IL-3); Interleukin-4 (IL-4); Interleukin-6 (IL-6); Interleukin-7 (IL-7); Kit Receptor; Leptin; Receptor activator of nuclear factor kappa-B ligand (RANKL); TNF-related weak inducer of apoptosis (TWEAK)
SignaLink pathways: T-cell receptor; TNF pathway

Target: BAD
Identifier: Q92934
Protein name: Bcl2-associated agonist of cell death